RPL21 (Homo sapiens): relations recorded in PhosphoSitePlus

RPL21 has its phosphorylation controlled by AURKB [PMID 20097925, 20860994, 21406692, 22267324, 23186163, 23312004 and 2 more].